PDHA1 (Homo sapiens): relations recorded in Comparative Toxicogenomics Database
Pathway Commons computed the links between genes from records about chemicals. Many just mean that two genes share a chemical or a treatment in the cited papers.

PDHA1 catalyses a step that precedes the step catalysed by SOD2 [PMID 15964507, 16619034, 17895890, 18930813, 19265433, 21355852 and 2 more].
PDHA1 changes the state of CCL2 [PMID 19158351, 21846590]; SERPINE1 [PMID 11681624, 21846590]; TGFB1 [PMID 19268487, 21846590].
PDHA1 controls consumption of diquat [PMID 21846590]; paraquat [PMID 21846590].
PDHA1 controls production of superoxide [PMID 21846590].
PDHA1 has its state changed by AQP7 [PMID 11972053, 32406909]; AQP9 [PMID 11972053, 19341753, 32406909]; AS3MT [PMID 28537708, 32406909]; CTSL [PMID 23968587, 32406909]; GSTO1 [PMID 16930657, 32406909]; PNP [PMID 12928150, 19248796, 32406909]; SLCO1B1 [PMID 16479312, 32406909].
PDHA1 is affected by (+)-catechin [PMID 24763279]; (-)-epigallocatechin 3-gallate [PMID 31857147]; AZD7545 [PMID 25404640]; Arsenic Trioxide [PMID 22521957]; Bisphenol B [PMID 34186270]; FR900359 [PMID 37730182]; Fusaric acid [PMID 31654802]; Glucose [PMID 31654802]; N-acetyl-L-cysteine [PMID 31857147]; Resveratrol [PMID 15582268]; aflatoxin B1 [PMID 30157460]; all-trans-retinoic acid [PMID 21934132]; arsenite(3-) [PMID 32406909]; atrazine [PMID 22378314, 31315571]; benzo[a]pyrene [PMID 27901495]; bisphenol A [PMID 22687993, 29275510, 31601247, 34947998]; bisphenol F [PMID 34186270]; cadmium atom [PMID 23369406]; cobalt dichloride [PMID 19376846]; dexamethasone [PMID 25047013]; dichloroacetic acid [PMID 25630799, 31654802]; dinophysistoxin 1 [PMID 28939011]; doxorubicin [PMID 29803840]; formaldehyde [PMID 23649840]; fulvestrant [PMID 31601247].
PDHA1 is affected by isotretinoin [PMID 20436886]; ivermectin [PMID 32959892]; kojic acid [PMID 16595896]; metformin [PMID 28576465]; methyl methanesulfonate [PMID 23649840]; methylmercury chloride [PMID 28001369]; methylparaben [PMID 31745603]; okadaic acid [PMID 28939011]; ozone [PMID 35430440]; paracetamol [PMID 25704631]; perfluorooctanoic acid [PMID 26879310]; picoxystrobin [PMID 33512557]; quinoline [PMID 18645022]; sodium dodecyl sulfate [PMID 21469165]; temozolomide [PMID 31758290]; triclosan [PMID 30510588]; valproic acid [PMID 23179753, 25192806, 25979313].
PDHA1 is in a complex with G3BP1.